LARS2 Regulates Apoptosis via ROS-Mediated Mitochondrial Dysfunction and Endoplasmic Reticulum Stress in Ovarian Granulosa Cells
LARS2 Regulates Apoptosis via ROS-Mediated Mitochondrial Dysfunction and Endoplasmic Reticulum Stress in Ovarian Granulosa Cells. Shujun Feng, et al. Oxid Med Cell Longev. 2022;2022:5501346. PMC9110257, F9

Schematic map concerning the functional role of LARS2 in POI. In the present study, we demonstrated that the downregulation of LARS2 induced granulosa cell apoptosis. Mechanically, our results showed that two different pathway were involved in LARS2-meidiated granulosa cell apoptosis. (I) Aberrant decrease of LARS expression impaired granulosa cell mitochondria function via inhibiting E2F1 mediated the mitochondrial motor protein MFN2 expression. Subsequently, the decreased MFN2 expression induced mitochondria dysfunction. The persistent mitochondria dysfunction promoted the release of cytochrome C. The accumulation of cytoplasmic cytochrome C activated mitochondrion-mediated cell apoptosis. (II) The dysregulation of LARS2 expression induced the increase of reactive oxygen species (ROS) level in granulosa cell. The upregulation of ROS level caused mitochondria dysfunction, which leads to the accumulation of cytoplasmic cytochrome C. On the other hand, the increased ROS level induced the occurrence of endoplasmic reticulum (ER) stress, which provoked ER stress unfolded protein response (UPR). The activation of UPR upregulated apoptotic protein CHOP expression and promoted cell apoptosis.

Text mining of the figure suggests these Homo sapiens genes: E2F1, LARS2, MFN2, CASP3
Text mining of the figure suggests these Mus musculus genes: E2f1, Lars2, Mfn2
